MNXR187632: reaction in the MetaNetX namespace

Reaction: 2 H(+) (MNXM1) + p-xylene (MNXM3685) + 2 Reduced-ferredoxins (MNXM681091) + O2 (MNXM735438) = 4-methylbenzyl alcohol (MNXM3500) + 2 Oxidized-ferredoxins (MNXM588581) + H2O (WATER)
Mass and charge balanced.

The same reaction in each source database:
- ModelSEED rxn47781: O2 + 2 H+ + p-Xylene + 2 Reduced-ferredoxins = H2O + 4-Tolylcarbinol + 2 Oxidized-ferredoxins
